MNXR144940: D-galacturonate transport via diffusion (extracellular to periplasm)

Reaction: beta-D-galacturonate (MNXM1106181) [side 1] = beta-D-galacturonate (MNXM1106181) [side 2]
Mass and charge balanced. Transport between compartments.
Compounds:
- beta-D-galacturonate (MNXM1106181; chebi:85312), C6H9O7, charge -1, SMILES O=C([O-])[C@H]1O[C@@H](O)[C@H](O)[C@@H](O)[C@H]1O

The same reaction in each source database:
- ModelSEED rxn08589 (D-galacturonate transport via diffusion (extracellular to periplasm); D-galacturonate transport via diffusion; GALURtex): D-Galacturonate [inside] = D-Galacturonate [outside]
- ModelSEED rxn33158 (TR_met733_c_g): galacturonate [inside] = galacturonate [outside]
- VMH PECTtex: pectins [extracellular] => pectins [periplasm]
